Protein: pmp1
Species: Schizosaccharomyces pombe
Database: Gene Ontology annotations (PomBase)
Regulator gene: SPBC1685.01, dual-specificity MAP kinase phosphatase Pmp1

Targets (1):
- pmk1 (SPBC119.08), MAP kinase Pmk1: target of MAP kinase tyrosine phosphatase activity, direct assay, during or as part of negative regulation of cell integrity MAPK cascade, PMID 9427748
